EC 2.3.1.259: N-terminal methionine N(alpha)-acetyltransferase NatF

Class: Transferases (EC 2.-.-.-) > Acyltransferases (EC 2.3.-.-) > Transferring groups other than amino-acyl groups (EC 2.3.1.-)
Reaction catalysed:
- N-terminal L-methionyl-[transmembrane protein] + acetyl-CoA = N-terminal N(alpha)-acetyl-L-methionyl-[transmembrane protein] + CoA + H(+)
Rhea reactions: N-terminal L-methionyl-[transmembrane protein] + acetyl-CoA = N-terminal N(alpha)-acetyl-L-methionyl-[transmembrane protein] + CoA + H(+) (RHEA:50604)
Comments:
- N-terminal-acetylases (NATs) catalyze the covalent attachment of an acetyl moiety from acetyl-CoA to the free alpha-amino group at the N-terminus of a protein.
- This irreversible modification neutralizes the positive charge at the N-terminus, makes the N-terminal residue larger and more hydrophobic, and prevents its removal by hydrolysis.
- NatF is found only in higher eukaryotes, and is absent from yeast.
- Unlike other Nat systems the enzyme is located in the Golgi apparatus.
- It faces the cytosolic side of intracellular membranes, and specifically acetylates transmembrane proteins whose N termini face the cytosol.
- NatF targets N-terminal L-methionine residues attached to Lys, Ser, Val, Leu, Gln, Ile, Tyr and Thr residues.
- Formerly EC 2.3.1.88.

Swiss-Prot proteins (7 in 7 organisms):
- Bos taurus (Bovine): NAA60 (Q17QK9)
- Danio rerio (Zebrafish) (Brachydanio rerio): naa60 (A3KPA3)
- Drosophila melanogaster (Fruit fly): Naa60 (Q95SX8)
- Homo sapiens (Human): NAA60 (Q9H7X0)
- Mus musculus (Mouse): Naa60 (Q9DBU2)
- Rattus norvegicus (Rat): Naa60 (Q3MHC1)
- Xenopus tropicalis (Western clawed frog) (Silurana tropicalis): naa60 (A8E5V7)
